Category: Cadmium
Organism: Homo sapiens
Source: UniProt keyword, keyword

Members (11):
- MT1A, MT1B, MT1E, MT1F, MT1G, MT1H, MT1L, MT1M, MT1X, MT2A, SLC39A4